CAMK2G (Homo sapiens): relations recorded in HumanCyc
The pairs below are inferred automatically from reactions and complexes. Any citations are for those, not for the pair itself.

CAMK2G catalyses a step that follows the step catalysed by OGA [PMID 11788610].